Organism: Homo sapiens

Regulation collected from pathway and interaction resources:
FOXP3 (Forkhead box protein P3) regulates transcription of [this gene product] [HTRIdb; PMID 20554955]

Intercellular roles and location: intracellular

Target: ARAP2
Identifier: Q8WZ64
Protein name: Arf-GAP with Rho-GAP domain, ANK repeat and PH domain-containing protein 2